Gna12: innate immunity interactions
Curated in InnateDB. Organism: Mus musculus.

- ARHGEF1 physically interacts with Gna12 (physical interaction). gst pull down, kidney cell line, PMID 15746095
- ARHGEF12 physically interacts with Gna12 (physical interaction). gst pull down, kidney cell line, PMID 15746095
- CDH1 physically interacts with Gna12 (physical interaction; CDH1 dna). gst pull down, kidney cell line, PMID 15746095